BACH2 (BACH transcriptional regulator 2)
Homo sapiens, CollecTRI

Content: signed transcription factor to target gene interactions collected from curated and text-mined resources

Activated targets (3):
- FGF4 (fibroblast growth factor 4): ExTRI, GEREDB, NTNU curated; PMID 10669750
- IL2 (interleukin 2): CytReg, ExTRI, NTNU curated, TRRUST; PMID 18769450
- TP53 (tumor protein p53): ExTRI, NTNU curated; PMID 23852341

Repressed targets (4):
- HBB (hemoglobin subunit beta): GOA; PMID 8887638
- HMOX1 (heme oxygenase 1): GEREDB; PMID 17018862
- PRDM1 (PR/SET domain 1): ExTRI, NTNU curated; PMID 17046816, 18256039
- XBP1 (X-box binding protein 1): SIGNOR, TRRUST; PMID 24821775

Targets with no sign in the literature, counted as activated by default (1):
- BCL2 (BCL2 apoptosis regulator): ExTRI, NTNU curated, TRRUST; PMID 18929412
